rsfA regulon
Bacillus subtilis 168, SubtiWiki

regulator of SigF activity

Locus: BSU_37620

Activated targets (1):
- katX (BSU_38630), catalase (major catalase in spores)

Repressed targets (1):
- rsfA (BSU_37620), regulator of SigF activity
